Organism: Homo sapiens
Source: HumanCyc 17.1

Steps:
1. 2-oxoglutarate + L-alanine <=> L-glutamate + pyruvate (EC 2.6.1.2)
   enzyme: alanine aminotransferase, encoded by GPT; cofactors: pyridoxal 5'-phosphate; located in cytosol; evidence: experimental, PMID 1931970. Note: Human liver cytosolic alanine aminotransferase was purified to homogeneity, with a specific activity of 120 units/mg. It catalyzes the reversible transamination between alanine and α-ketoglutarate to form pyruvate and glutamate [PMID 1931970]. Alanine aminotransferase catalyzes the reversible transamination between L-alanine and α-ketoglutarate, forming pyruvate and L-glutamate. The interconversion of these four major metabolic intermediates gives this enzyme both degradative and biosynthetic roles. It participates in the alanine-glucose cycle of skeletal muscle and liver, gluconeogenesis, and glutamate generation in the brain (in [PMID 11863375]. Alanine aminotransferase is present in tissues including liver, kidney, heart, and skeletal muscle. Cytosolic and mitochondrial isoenzymes have been described (in [PMID 1931970]). Human cytosolic alanine aminotransferase 1 isoenzyme from liver has been purified [PMID 1931970]. However, the subunit structure was not reported. Rat liver cytosolic alanine aminotransferase 1 (ALT1) has been purified from normal rat liver and was found to be a homodimer [PMID 2043642]. However, two cytosolic isoforms AlaAT I and AlaAT II, have been purified from starved rat liver, and characterized as monomeric polypeptides [PMID 15663181]. Canine liver ALT1 has been cloned, expressed in Escherichia coli, and purified [PMID 16495081].
   enzyme: alanine aminotransferase, encoded by GPT2; located in cytosol; evidence: experimental, PMID 11863375. Note: Recombinant human alanine aminotransferase expressed in Escherichia coli was assayed for alanine transamination activity in soluble fractions of cell lysates [PMID 11863375]. Alanine aminotransferase catalyzes the reversible transamination between L-alanine and α-ketoglutarate, forming pyruvate and L-glutamate. The interconversion of these four major metabolic intermediates gives this enzyme both degradative and biosynthetic roles. It participates in the alanine-glucose cycle of skeletal muscle and liver, gluconeogenesis, and glutamate generation in the brain (in [PMID 11863375]. Reombinant human cytosolic alanine aminotransferase 2 isoenzyme from adipose tissue was expressed in Escherichia coli. The polypeptide molecular mass was determined by SDS-PAGE [PMID 11863375].

Genes (2): GPT, GPT2

The pathway described above is: alanine degradation III

Identifier: ALANINE-DEG3-PWY
Pathway class: L-alanine Degradation
Evidence: computational, experimental
References: PMID 15663181, 11863375, 16495081, 7764540

Summary:
L-alanine is degraded through transamination to pyruvate by alanine aminotransferase. Pyruvate is transported into the mitochondrion where it is oxidatively decarboxylated by the pyruvate dehydrogenase complex to carbon dioxide and acetyl-CoA (as shown in the pathway link). Acetyl-CoA enters the TCA cycle. Biosynthetically, pyruvate is involved in gluconeogenesis (see gluconeogenesis I) and is also a precursor of the pyruvate family of amino acids: alanine, valine, leucine and isoleucine. Alanine aminotransferase is a commonly used diagnostic marker in humans. It is produced mainly in the liver and its presence in serum is an indicator of liver disease [PMID 1992953]. The enzyme is present as isozymes in both the cytosol and mitochondrion. Expression of the isozymes varies among tissues and is species-specific (in [PMID 16495081]).
